calendate biosynthesis

Source: MetaCyc pathway diagram

Processes:
1. A(H2) + a [glycerolipid]-linoleate + O2 => 2 H2O + a [glycerolipid]-calendate + A
   catalysed by: Δ9 acyl-lipid conjugase

Identifier: PWY-5373
